photorespiration II

Organisms with evidence: Synechocystis sp. PCC 6803, Arabidopsis thaliana, Escherichia coli str. K-12 substr. MG1655, Hyphomicrobium methylovorum, Methylorubrum extorquens AM1, Pseudomonas simiae, Sulfurisphaera tokodaii, Mycoplasmoides pneumoniae M129, Methanothermobacter thermautotrophicus str. Delta H, Methanocaldococcus jannaschii, Zea mays, Synechococcus elongatus PCC 7942 = FACHB-805, Pyrococcus furiosus, Saccharomyces cerevisiae, Homo sapiens, Sinorhizobium meliloti 1021, Gallus gallus
Source: MetaCyc
The source copy stores no step order; order and directions below are inferred from shared metabolites.

Identifier: PWY-8362
Pathway class: Photorespiration; Photosynthesis
Expected taxonomic range: Cyanobacteriota
Key reactions: D-ribulose-1,5-bisphosphate cleaving dioxygenase; glycolate dehydrogenase; glycerate 2-kinase

Steps:
1. D-ribulose-1,5-bisphosphate + oxygen => 2-phosphoglycolate + 3-phospho-D-glycerate + 2 H+ (EC 1.13.11.-; RXN-961)
   enzyme: ribulose bisphosphate oxygenase [Synechocystis sp. PCC 6803], encoded by cbbS (slr0012) + cbbL (slr0009)
   enzyme: ribulose bisphosphate oxygenase [Arabidopsis thaliana], encoded by RBCL (AtCg00490) + RBCS-1A (At1g67090), RBCS-2B (At5g38420) + RBCL (AtCg00490), RBCS-1B (At5g38430) + RBCL (AtCg00490), RBCS-3B (At5g38410) + RBCL (AtCg00490)
2. H2O + 2-phosphoglycolate => glycolate + phosphate (EC 3.1.3.18; GPH-RXN)
   enzyme: phosphoglycolate phosphatase [Escherichia coli], encoded by gph (b3385); cofactors: Mg2+, chloride; located in cytosol
   enzyme: 2-phosphoglycerate phosphatase [Escherichia coli], encoded by phoA (b0383); located in periplasm (sensu Gram-negative Bacteria)
   enzyme: phosphoglycolate phosphatase [Arabidopsis thaliana], encoded by PGLP1B (At5g36790), PGLP2 (At5g47760), PGLP1A (At5g36700)
3. an electron-transfer quinone [out] + glycolate => an electron-transfer quinol [out] + glyoxylate (EC 1.1.99.14; RXN0-7229)
   enzyme: glycolate dehydrogenase [Escherichia coli], encoded by glcD (b2979) + glcE (b4468) + glcF (b4467); located in inner membrane (sensu Gram-negative Bacteria), cytosol
4. L-serine + glyoxylate <=> hydroxypyruvate + glycine (EC 2.6.1.45; SERINE--GLYOXYLATE-AMINOTRANSFERASE-RXN)
   enzyme: L-serine:glyoxylate aminotransferase [Hyphomicrobium methylovorum], encoded by sgaA (O08374); cofactors: pyridoxal 5'-phosphate; inhibited by Hg2+, 3-chloro-L-alanine, iodoacetamide, D-cycloserine, Ag+, phenylhydrazine, p-chloromercuribenzoate, semicarbazide, hydroxylamine
   enzyme: serine-glyoxylate aminotransferase [Hyphomicrobium methylovorum], encoded by sgaA (O08374)
   enzyme: serine-glyoxylate aminotransferase [Methylobacterium extorquens], encoded by sgaA
5. H+ + hydroxypyruvate + NADH <=> (R)-glycerate + NAD+ (EC 1.1.1.29; GLYCERATE-DEHYDROGENASE-RXN)
   enzyme: hydroxypyruvate reductase [Arabidopsis thaliana], encoded by HPR1 (At1g68010); located in peroxisome
6. (R)-glycerate + ATP => H+ + 2-phospho-D-glycerate + ADP (EC 2.7.1.165; GKI-RXN)
   enzyme: glycerate 2-kinase [Escherichia coli], encoded by glxK (b0514), garK (b3124); located in cytosol
   enzyme: glycerate 2-kinase, gene not recorded; activated by ammonium (allosteric), K+ (allosteric)
   enzyme: glycerate 2-kinase [Pseudomonas simiae], encoded by PS417_13970 (A0A1N7UI49)
   enzyme: glycerate 2-kinase, gene not recorded
   enzyme: glycerate 2-kinase [Sulfolobus tokodaii], encoded by ST2037 (STK_20370); cofactors: Co2+
   enzyme: glycerate 2-kinase [Methylobacterium extorquens], encoded by gckA; located in cytosol
7. 2-phospho-D-glycerate <=> 3-phospho-D-glycerate (EC 5.4.2.12; 3PGAREARR-RXN)
   enzyme: 2,3-bisphosphoglycerate-independent phosphoglycerate mutase [Escherichia coli], encoded by gpmM (b3612); cofactors: Mn2+; located in cytosol
   enzyme: 2,3-bisphosphoglycerate-independent phosphoglycerate mutase [Mycoplasma pneumoniae], encoded by pgmI (MPN_628)
   enzyme: phosphoglycerate mutase [Methanothermobacter thermautotrophicus], encoded by apgM1 (MTH_1591), apgM2 (MTH_418)
   enzyme: 2,3-bisphosphoglycerate-independent phosphoglycerate mutase [Methanocaldococcus jannaschii], encoded by apgM1 (MJ1612); activated by Mg2+ (allosteric)
   enzyme: 2,3-bisphosphoglycerate-dependent phosphoglycerate mutase [Zea mays], encoded by PGAM-i (P30792); located in cytosol
   enzyme: phosphoglycerate mutase [Synechococcus elongatus], encoded by pgam1 (Q31R02)
   enzyme: 2,3-bisphosphoglycerate-independent phosphoglycerate mutase [Pyrococcus furiosus], encoded by pgm
8. glyoxylate + L-glutamate <=> glycine + 2-oxoglutarate (EC 2.6.1.4; GLYCINE-AMINOTRANSFERASE-RXN)
   enzyme: glycine transaminase [Arabidopsis thaliana], encoded by AOAT1 (At1g23310), AOAT2 (At1g70580)
   enzyme: glyoxylate aminotransferase [Arabidopsis thaliana], encoded by AGT1 (At2g13360)
   follows step 3
9. L-serine + a tetrahydrofolate <=> glycine + a 5,10-methylenetetrahydrofolate + H2O (EC 2.1.2.1; GLYOHMETRANS-RXN)
   enzyme: serine hydroxymethyltransferase [Arabidopsis thaliana], encoded by SHM1 (At4g37930)
   enzyme: serine hydroxymethyltransferase [Saccharomyces cerevisiae], encoded by SHM2 (YLR058C), SHM1 (YBR263W)
   enzyme: 5,10-methylenetetrahydrofolate:glycine hydroxymethyltransferase, gene not recorded (protein serine hydroxymethyltransferase)
   enzyme: serine hydroxymethyltransferase, gene not recorded (protein serine hydroxymethyltransferase subunit); cofactors: a tetrahydrofolate; inhibited by glyoxylate, pyridoxal 5'-phosphate, Na+, K+, Ca2+
   enzyme: serine hydroxymethyltransferase [Homo sapiens], encoded by SHMT2 (P34897); located in mitochondrion
   enzyme: serine hydroxymethyltransferase [Mycoplasma pneumoniae], encoded by glyA (MPN_576); located in cytosol
   enzyme: serine hydroxymethyltransferase [Homo sapiens], encoded by SHMT1 (P34896); located in cytosol
   enzyme: serine hydroxymethyltransferase, gene not recorded
   enzyme: serine hydroxymethyltransferase [Hyphomicrobium methylovorum], encoded by glyA (P34895); cofactors: pyridoxal 5'-phosphate
   enzyme: 5,10-methylenetetrahydrofolate:glycine hydroxymethyltransferase [Escherichia coli], encoded by glyA (b2551); cofactors: pyridoxal 5'-phosphate; inhibited by methylmethanethiosulfonate, 5,5'-dithio-bis-2-nitrobenzoate, chloride (competitive), D-alanine; located in cytosol
   enzyme: serine hydroxymethyltransferase, gene not recorded; cofactors: pyridoxal 5'-phosphate; inhibited by pyridoxamine 5'-phosphate
   enzyme: serine hydroxymethyltransferase [Sinorhizobium meliloti], encoded by glyA1 (R01208); cofactors: pyridoxal 5'-phosphate
   enzyme: 5,10-methylenetetrahydrofolate:glycine hydroxymethyltransferase [Methylobacterium extorquens], encoded by glyA; located in cytosol
10. glycine + a tetrahydrofolate + NAD+ <=> a 5,10-methylenetetrahydrofolate + ammonium + CO2 + NADH (EC 1.4.1.27; GCVMULTI-RXN)
   enzyme: glycine decarboxylase [Arabidopsis thaliana], encoded by AT2G35370 (At2g35370), AT2G35120 (At2g35120)
   enzyme: glycine cleavage complex [Gallus gallus], encoded by GLDC (P15505) + AMT (P28337) + DLD (Q5ZM32)
   enzyme: glycine cleavage complex [Homo sapiens], encoded by GCSH (P23434) + AMT (P48728) + GLDC (P23378) + DLD (P09622)
   enzyme: gcv system [Escherichia coli], encoded by lpd (b0116) + gcvP (b2903) + gcvT (b2905); located in inner membrane (sensu Gram-negative Bacteria), cytosol
   enzyme: gcv system [Escherichia coli], encoded by gcvH
   enzyme: gcv system [Gallus gallus], encoded by GCSH
   follows step 8, 4

Genes (48): cbbS, cbbL, RBCL, RBCS-1A, RBCS-2B, RBCS-1B, RBCS-3B, gph, phoA, PGLP1B, PGLP2, PGLP1A, glcD, glcE, glcF, sgaA, HPR1, glxK, PS417_13970, garK, ST2037, gckA, gpmM, pgmI, apgM1, PGAM-i, apgM2, pgam1, pgm, AOAT1, AGT1, AOAT2, SHM1, SHM2, SHMT2, glyA, SHMT1, glyA1, AT2G35370, GLDC, AMT, DLD, GCSH, lpd, gcvP, gcvT, AT2G35120, gcvH
